Curated chemical-gene interactions, Comparative Toxicogenomics Database
Organism: Cavia porcellus

The compound analog binds to protein:
- SIGMAR1 (PMID 9352539)

Compound: benzoyl chloride (MeSH C013409)
